Candidate Homo sapiens genes, from OCR of the figure and alias matching: CD63, CD151, OBSL1

Caption: Schematic diagram of HPV16 endocytosis and trafficking to multivesicular bodies. After priming and activation of signaling cascades, the HPV16 capsid interacts with the entry receptor complex composed of growth factor receptors, laminin-binding integrins, tetraspanins and annexins. Upon HPV binding to this complex, a non-canonical and clathrin independent endocytic process is initiated, which involves actin, the cytoskeletal adaptor protein OBSL1, the annexin A2 heterotetramer and tetraspanin CD151. Internalized viruses are then routed to acidified multivesicular bodies. This early trafficking again involves annexins, and a complex of tetraspanin CD63, syntenin-1 and ESCRT components. Therefore, tetraspanins and annexins might organize the spatial accumulation of HPV16-associated molecules and recruitment of cytoplasmic trafficking factors until capsid disassembly and L2 membrane insertion/penetration ensures virus interaction with cytoplasmic partner proteins and subsequent trafficking towards and into the nucleus.
Paper: The endocytic trafficking pathway of oncogenic papillomaviruses. Snježana Mikuličić, et al. Papillomavirus Res. 2019 Jun;7:135-137. PMC6460326, F1
Pathway figure: HPV16 endocytosis and trafficking to multivesicular bodies
